# AcrR regulon

Organism: Enterobacter sp. 638
Source: RegPrecise 3
Regulator type: Transcription factor
Regulation mode: repressor
Size: 3 genes in 2 operons
Method: comparative genomics reconstruction; positions are relative to the first gene's start codon

Regulated operons:
- acrA-acrB. Site: TACATACATTTATGAATGTATGTA at -114 (score 7.9). Genes: acrA (Ent638_0943): acriflavine resistance protein A; acrB (Ent638_0942): acriflavin resistance protein B.
- acrR. Site: TACATACATTCATAAATGTATGTA at -52 (score 7.4). Genes: acrR (Ent638_0944): acrAB operon repressor.

Biological process: Multidrug resistance
Effector: Rhodamine 6G; Ethidium bromide; Proflavin
Regulator family: TetR
Regulator locus tag: Ent638_0944
Regulog: AcrR - Enterobacteriales
